Possible Homo sapiens genes, matched automatically to the figure's text: LDHC, LDHB, LDHA

Caption: Astrocyte-neuron lactate shuttle. Glucose can directly be transported into neurons and then converted into pyruvate via glycolysis. Alternatively, glucose can be transported into astrocytes, or astrocytes can mobilize stored glycogen as an endogenous source for glucose. Astrocytes convert glucose into lactate by lactate dehydrogenase (LDH). Lactate is then released into the extracellular space and taken up into neurons, which convert lactate into pyruvate. This alternative pathway constitutes the astrocyte-neuron lactate shuttle. Ketogenic diet therapy decreases glucose and increases ketones, which are transported into neurons and bypass glycolysis and thereby directly enter the neuronal TCA cycle.
Paper: Epilepsy and astrocyte energy metabolism. Detlev Boison, et al. Glia. ;66(6):1235-1243. PMC5903956, Fig. 1
Pathway figure: Astrocyte-neuron lactate shuttle
